Pathway figure: Reconstruction of thermotolerant yeast by one-point mutation identified through whole-genome analyses of adaptively-evolved strains
Paper: Reconstruction of thermotolerant yeast by one-point mutation identified through whole-genome analyses of adaptively-evolved strains. Atsushi Satomura, et al. Sci Rep. 2016;6:23157. PMC4794720, F4
Text mining of the figure suggests these Homo sapiens genes: TPSAB1, PGM2, CLC, CDC25C, CDC25A, CDC25B, UGP2

Caption: (a) Ethanol titers in 24 h from glucose at 30 °C (open bars) and 39 °C (filled bars). (b) Galactose fermentation pathway that partially overlaps with the trehalose synthesis pathway. The graphs represent the relative transcriptional levels of the reconstructed CDC25 mutants compared to that of MT8-1 at 30 °C. Dashed lines indicate the transcriptional levels of MT8-1. (c) Ethanol titers in 24 h from galactose at 30 °C (open bars) and 39 °C (filled bars).
